A drug group

Class
Antineoplastic
DG01566  Hedgehog signaling inhibitor
Metabolizing enzyme substrate
DG01633  CYP3A/CYP3A4 substrate

The drug group described above: Sonidegib
KEGG drug group DG01854

Members
D10119  Sonidegib (USAN/INN)
D10729  Sonidegib phosphate (USAN)  <US>

Comment
ATC code: L01XJ02
